MNXR206515: reaction in the MetaNetX namespace

Reaction: FADH2 + trans,cis,cis-2,7,10-hexadecatrienoyl-CoA + 2 H(+) = FAD + cis,cis-palmito-7,10-dienoyl-CoA
Mass and charge balanced.
Compounds:
- FADH2 (MNXM1105762; chebi:58307), C27H33N9O15P2, charge -2, SMILES CC1=CC2=C(C=C1C)N(C[C@H](O)[C@H](O)[C@H](O)COP(=O)([O-])OP(=O)([O-])OC[C@H]1O[C@@H](N3C=NC4=C3N=CN=C4N)[C@H](O)[C@@H]1O)C1=C(N2)C(=O)NC(=O)N1
- trans,cis,cis-2,7,10-hexadecatrienoyl-CoA (MNXM1560319; vmhM:CE2433), C37H56N7O17P3S, charge -4, SMILES CCCCC/C=C/C/C=C/CCC/C=C/C(=O)SCCN=C([O-])CCN=C([O-])[C@@H](O)C(C)(C)COP(=O)(O)OP(=O)(O)OC[C@@H]1O[C@H](N2C=NC3=C(N)N=CN=C32)[C@@H](O)[C@H]1OP(=O)([O-])[O-]
- H(+) (MNXM1; mnx:PROTON), H, charge 1, SMILES [H+]
- FAD (MNXM1364149; chebi:57692), C27H33N9O15P2, charge 0, SMILES CC1=CC2=C(C=C1C)N(C[C@H](O)[C@H](O)[C@H](O)COP(=O)(O)OP(=O)(O)OC[C@H]1O[C@@H](N3C=NC4=C3N=CN=C4N)[C@H](O)[C@@H]1O)C1=NC(=O)NC(=O)C1=N2
- cis,cis-palmito-7,10-dienoyl-CoA (MNXM1560304; vmhM:CE0849), C37H58N7O17P3S, charge -4, SMILES CCCCC/C=C/C/C=C/CCCCCC(=O)SCCN=C([O-])CCN=C([O-])[C@@H](O)C(C)(C)COP(=O)(O)OP(=O)(O)OC[C@@H]1O[C@H](N2C=NC3=C(N)N=CN=C32)[C@@H](O)[C@H]1OP(=O)([O-])[O-]

The same reaction in each source database:
- VMH RE1517M: Flavin adenine dinucleotide oxidized + cis,cis-palmito-7,10-dienoyl-CoA => Flavin adenine dinucleotide reduced + trans,cis,cis-2,7,10-hexadecatrienoyl-CoA
- VMH RE1517X: Flavin adenine dinucleotide oxidized + cis,cis-palmito-7,10-dienoyl-CoA => Flavin adenine dinucleotide reduced + trans,cis,cis-2,7,10-hexadecatrienoyl-CoA
